Pathway: purine nucleoside salvage
Organism: Plasmodium gallinaceum

Class: Purine metabolism

Member: Adenosine deaminase, gene ADA, UniProt A0A0K1SC59, EC 3.5.4.4
  adenosine + H2O + H(+) = inosine + NH4(+) [RHEA:24408] PMID:19728741
  Cofactors: Zn(2+)
  Regulation: Inhibited by coformycin but not by methylthiocoformycin (MT-coformycin).
  Evidence for the pathway: curator inference (PMID:19728741)
